Curated chemical-gene interactions, Comparative Toxicogenomics Database
Organism: Homo sapiens

The compound results in increased expression of mRNA:
- ACTA2, ANXA5, CCL5, CD44, CTSL, CTSV, CXCL3, EGR2, HLA-A, HLA-C, HLA-DRB1, HNRNPA1, ITGB3, NEDD8, NOVA1, RHOA, RPL22, RPL30, RPL37A, RPS7, SERPINB2, SFTPD, TMSB4X, WNT4, ZNF77 (PMID 16314022)
- MIR1226, MIR1306, MIR1322, MIR150, MIR193B, MIR3182, MIR3200, MIR324, MIR3529, MIR363, MIR3911, MIR4482, MIR4485, MIR504, MIR5582, MIR573, MIR877 (PMID 33197057)
- ARHGAP26, CCNT1, CUL9, DDHD2, LINC00472, THSD7A (PMID 35679967)
- CGAS, IFNB1, IL10, STING1, TNF (PMID 38778435)
- ACSL4, NCOA4, PTGS2 (PMID 36843388)
- CDKN1A, CDKN2A (PMID 17395767)
- ICAM1 (PMID 18539414)
- IL18 (PMID 16100009)

The compound results in decreased expression of mRNA:
- AMOT, ARHGAP26, CRYAA, CUL9, KRT4, LINC00472, LINC02108, PDPK1, PHF19, RBM14-RBM4, SLC71A2, THSD7A (PMID 35679967)
- MIR23B, MIR369, MIR3940, MIR4511, MIR484, MIR642A, MIR663B, MIRLET7A-3 (PMID 33197057)
- FTH1, GPX4, SLC7A11 (PMID 36843388)

The compound results in increased expression of protein:
- IL10, NOS2, PTGS2, TNF (PMID 33197057)
- CDKN1A, CDKN2A, TP53 (PMID 17395767)
- IFNB1, STING1, TFAM (PMID 38778435)
- CD86 (PMID 19665512)
- ICAM1 (PMID 18539414)
- IFNG (PMID 20974702)
- IL18 (PMID 16100009)
- NCOA4 (PMID 36843388)

The compound results in increased secretion of mRNA:
- CCL3, CCL4, CXCL1 (PMID 16314022)

The compound results in decreased expression of protein:
- FTH1 (PMID 36843388)

The compound binds to protein:
- HLA-DPB1 (PMID 11423174)

The compound results in increased secretion of protein:
- ICAM1 (PMID 18539414)

The compound results in increased phosphorylation of protein:
- TBK1 (PMID 38778435)

Interactions in context:
- Deferoxamine inhibits the reaction [the compound results in increased expression of ACSL4 mRNA] (PMID 36843388)
- NCOA4 protein affects the reaction [the compound results in increased expression of ACSL4 mRNA] (PMID 36843388)
- [sodium bisulfide results in increased abundance of Hydrogen Sulfide] inhibits the reaction [the compound results in increased expression of ACSL4 mRNA] (PMID 36843388)
- the compound promotes the reaction [RUNX1 protein binds to CCL3 promoter] (PMID 16314022)
- the compound promotes the reaction [TP53 protein binds to CDKN1A promoter] (PMID 17395767)
- Deferoxamine inhibits the reaction [the compound results in decreased expression of FTH1 mRNA] (PMID 36843388)
- Deferoxamine inhibits the reaction [the compound results in decreased expression of FTH1 protein] (PMID 36843388)
- NCOA4 protein affects the reaction [the compound results in decreased expression of FTH1 mRNA] (PMID 36843388)
- NCOA4 protein affects the reaction [the compound results in decreased expression of FTH1 protein] (PMID 36843388)
- [sodium sulfide results in increased abundance of Hydrogen Sulfide] inhibits the reaction [the compound results in decreased expression of FTH1 mRNA] (PMID 36843388)
- [sodium sulfide results in increased abundance of Hydrogen Sulfide] inhibits the reaction [the compound results in decreased expression of FTH1 protein] (PMID 36843388)
- Deferoxamine inhibits the reaction [the compound results in decreased expression of GPX4 mRNA] (PMID 36843388)
- NCOA4 protein affects the reaction [the compound results in decreased expression of GPX4 mRNA] (PMID 36843388)
- [sodium bisulfide results in increased abundance of Hydrogen Sulfide] inhibits the reaction [the compound results in decreased expression of GPX4 mRNA] (PMID 36843388)
- HLA-DPB2 protein mutant form results in increased susceptibility to the compound (PMID 16272364)
- HLA-DRB1 protein mutant form results in increased susceptibility to the compound (PMID 16272364)
- 3,3',4,5'-tetrahydroxystilbene inhibits the reaction [the compound results in increased expression of ICAM1 mRNA] (PMID 18539414)
- 3,3',4,5'-tetrahydroxystilbene inhibits the reaction [the compound results in increased secretion of ICAM1 protein] (PMID 18539414)
- Dimethyl Sulfoxide inhibits the reaction [the compound results in increased secretion of ICAM1 protein] (PMID 18539414)
- STING1 protein promotes the reaction [the compound results in increased expression of IFNB1 mRNA] (PMID 38778435)
- STING1 protein promotes the reaction [the compound results in increased expression of IFNB1 protein] (PMID 38778435)
- STING1 protein promotes the reaction [the compound results in increased expression of IL10 mRNA] (PMID 38778435)
- STING1 protein promotes the reaction [the compound results in increased expression of IL10 protein] (PMID 38778435)
- Deferoxamine inhibits the reaction [the compound results in increased expression of NCOA4 mRNA] (PMID 36843388)
- Deferoxamine inhibits the reaction [the compound results in increased expression of NCOA4 protein] (PMID 36843388)
- NCOA4 protein affects the reaction [the compound results in decreased expression of SLC7A11 mRNA] (PMID 36843388)
- NCOA4 protein affects the reaction [the compound results in increased expression of NCOA4 mRNA] (PMID 36843388, 36843388)
- NCOA4 protein affects the reaction [the compound results in increased expression of NCOA4 protein] (PMID 36843388)
- NCOA4 protein affects the reaction [the compound results in increased expression of PTGS2 mRNA] (PMID 36843388)
- [sodium sulfide results in increased abundance of Hydrogen Sulfide] inhibits the reaction [the compound results in increased expression of NCOA4 mRNA] (PMID 36843388)
- [sodium sulfide results in increased abundance of Hydrogen Sulfide] inhibits the reaction [the compound results in increased expression of NCOA4 protein] (PMID 36843388)
- Deferoxamine inhibits the reaction [the compound results in increased expression of PTGS2 mRNA] (PMID 36843388)
- [sodium bisulfide results in increased abundance of Hydrogen Sulfide] inhibits the reaction [the compound results in increased expression of PTGS2 mRNA] (PMID 36843388)
- Deferoxamine inhibits the reaction [the compound results in decreased expression of SLC7A11 mRNA] (PMID 36843388)
- [sodium bisulfide results in increased abundance of Hydrogen Sulfide] inhibits the reaction [the compound results in decreased expression of SLC7A11 mRNA] (PMID 36843388)
- STING1 protein promotes the reaction [the compound results in increased expression of TFAM protein] (PMID 38778435)
- STING1 protein promotes the reaction [the compound results in increased expression of TNF mRNA] (PMID 38778435)
- STING1 protein promotes the reaction [the compound results in increased expression of TNF protein] (PMID 38778435)
- STING1 protein promotes the reaction [the compound results in increased phosphorylation of TBK1 protein] (PMID 38778435)

Effects on cell and tissue processes:
- the compound affects cellular iron ion homeostasis, in Bronchi, Epithelial Cells, Cell Line, Transformed (PMID 36843388)
- [the compound affects cellular iron ion homeostasis] which results in increased abundance of Iron, in Bronchi, Epithelial Cells, Cell Line, Transformed (PMID 36843388)
- [[the compound affects cellular iron ion homeostasis] which results in increased abundance of Iron] which results in increased ferroptosis, in Bronchi, Epithelial Cells, Cell Line, Transformed (PMID 36843388)
- Deferoxamine inhibits the reaction [[the compound affects cellular iron ion homeostasis] which results in increased abundance of Iron], in Bronchi, Epithelial Cells, Cell Line, Transformed (PMID 36843388)
- NCOA4 protein affects the reaction [[the compound affects cellular iron ion homeostasis] which results in increased abundance of Iron], in Bronchi, Epithelial Cells, Cell Line, Transformed (PMID 36843388)
- [sodium bisulfide results in increased abundance of Hydrogen Sulfide] inhibits the reaction [[the compound affects cellular iron ion homeostasis] which results in increased abundance of Iron], in Bronchi, Epithelial Cells, Cell Line, Transformed (PMID 36843388)
- the compound results in decreased cellular metabolic process, in Bronchi, Epithelial Cells, Cell Line, Transformed (PMID 36843388)
- Deferoxamine inhibits the reaction [the compound results in decreased cellular metabolic process], in Bronchi, Epithelial Cells, Cell Line, Transformed (PMID 36843388)
- NCOA4 protein affects the reaction [the compound results in decreased cellular metabolic process], in Bronchi, Epithelial Cells, Cell Line, Transformed (PMID 36843388)
- the compound results in increased ferroptosis, in Bronchi, Epithelial Cells, Cell Line, Transformed (PMID 36843388)
- Deferoxamine inhibits the reaction [the compound results in increased ferroptosis], in Bronchi, Epithelial Cells, Cell Line, Transformed (PMID 36843388)
- the compound results in increased lipid oxidation, in Bronchi, Epithelial Cells, Cell Line, Transformed (PMID 36843388)
- [the compound results in increased lipid oxidation] which results in increased abundance of Malondialdehyde, in Bronchi, Epithelial Cells, Cell Line, Transformed (PMID 36843388)
- Deferoxamine inhibits the reaction [[the compound results in increased lipid oxidation] which results in increased abundance of Malondialdehyde], in Bronchi, Epithelial Cells, Cell Line, Transformed (PMID 36843388)
- NCOA4 protein affects the reaction [[the compound results in increased lipid oxidation] which results in increased abundance of Malondialdehyde], in Bronchi, Epithelial Cells, Cell Line, Transformed (PMID 36843388)
- [sodium bisulfide results in increased abundance of Hydrogen Sulfide] inhibits the reaction [[the compound results in increased lipid oxidation] which results in increased abundance of Malondialdehyde], in Bronchi, Epithelial Cells, Cell Line, Transformed (PMID 36843388)
- the compound results in increased negative regulation of cell population proliferation, in Bronchi (PMID 33197057)
- the compound results in increased negative regulation of glutathione peroxidase activity, in Lung, Bronchi, Epithelial Cells, Cell Line, Transformed (PMID 38778435)
- the compound results in increased negative regulation of mitochondrial membrane potential, in Lung, Bronchi, Epithelial Cells, Cell Line, Transformed (PMID 38778435)
- the compound results in increased negative regulation of superoxide dismutase activity, in Lung, Bronchi, Epithelial Cells, Cell Line, Transformed (PMID 38778435)
- the compound results in increased positive regulation of inflammatory response, in Bronchi (PMID 33197057)
- the compound results in increased positive regulation of lipid catabolic process, in Lung, Bronchi, Epithelial Cells, Cell Line, Transformed (PMID 38778435)
- the compound results in increased positive regulation of reactive oxygen species biosynthetic process, in Lung, Bronchi, Epithelial Cells, Cell Line, Transformed (PMID 38778435)
- the compound affects reactive oxygen species metabolic process, in Bronchi, Epithelial Cells, Cell Line, Transformed, Intracellular Space (PMID 36843388)
- [the compound affects reactive oxygen species metabolic process] which results in increased abundance of Reactive Oxygen Species, in Bronchi, Epithelial Cells, Cell Line, Transformed, Intracellular Space (PMID 36843388)
- Deferoxamine inhibits the reaction [[the compound affects reactive oxygen species metabolic process] which results in increased abundance of Reactive Oxygen Species], in Bronchi, Epithelial Cells, Cell Line, Transformed, Intracellular Space (PMID 36843388)
- NCOA4 protein affects the reaction [[the compound affects reactive oxygen species metabolic process] which results in increased abundance of Reactive Oxygen Species], in Bronchi, Epithelial Cells, Cell Line, Transformed, Intracellular Space (PMID 36843388)
- [sodium bisulfide results in increased abundance of Hydrogen Sulfide] affects the reaction [[the compound affects reactive oxygen species metabolic process] which results in increased abundance of Reactive Oxygen Species], in Bronchi, Epithelial Cells, Cell Line, Transformed, Intracellular Space (PMID 36843388)

Compound: beryllium sulfate (MeSH C020711)
